Left side:
- 7-carboxymellein [7-carboxymellein(1−)]: CHEBI:192525; formula C11H9O5, charge -1; SMILES CC1Cc2ccc(C(=O)[O-])c(O)c2C(=O)O1
- L-phenylalanine [L-phenylalanine zwitterion]: CHEBI:58095; formula C9H11NO2, charge 0; SMILES [NH3+][C@@H](Cc1ccccc1)C(=O)[O-]
- ATP [ATP(4−)]: CHEBI:30616; formula C10H12N5O13P3, charge -4; SMILES Nc1ncnc2c1ncn2[C@@H]1O[C@H](COP(=O)([O-])OP(=O)([O-])OP(=O)([O-])[O-])[C@@H](O)[C@H]1O
Right side:
- ochratoxin B [ochratoxin B(1−)]: CHEBI:192526; formula C20H18NO6, charge -1; SMILES C[C@@H]1Cc2ccc(C(=O)N[C@@H](Cc3ccccc3)C(=O)[O-])c(O)c2C(=O)O1
- ADP [ADP(3−)]: CHEBI:456216; formula C10H12N5O10P2, charge -3; SMILES Nc1ncnc2c1ncn2[C@@H]1O[C@H](COP(=O)([O-])OP(=O)([O-])[O-])[C@@H](O)[C@H]1O
- phosphate [hydrogenphosphate]: CHEBI:43474; formula HO4P, charge -2; SMILES O=P([O-])([O-])O
- H(+) [hydron]: CHEBI:15378; formula H, charge 1; SMILES [H+]
Reaction SMILES (left to right): CC1CC2=CC=C(C(=O)[O-])C(O)=C2C(=O)O1.[NH3+][C@@H](CC1=CC=CC=C1)C(=O)[O-].NC1=NC=NC2=C1N=CN2[C@@H]1O[C@H](COP(=O)([O-])OP(=O)([O-])OP(=O)([O-])[O-])[C@@H](O)[C@H]1O>>C[C@@H]1CC2=CC=C(C(=O)N[C@@H](CC3=CC=CC=C3)C(=O)[O-])C(O)=C2C(=O)O1.NC1=NC=NC2=C1N=CN2[C@@H]1O[C@H](COP(=O)([O-])OP(=O)([O-])[O-])[C@@H](O)[C@H]1O.O=P([O-])([O-])O.[H+]
Status: preliminary, chemically balanced.

Enzymes curated in Swiss-Prot (2 proteins, 2 organisms):
- Aspergillus carbonarius (strain ITEM 5010): otaB, Nonribosomal peptide synthetase otaB (A0A1R3RGK1; physiological direction left-to-right; experimental; PMID:22983973)
- Aspergillus niger (strain ATCC MYA-4892 / CBS 513.88 / FGSC A1513): otaB, Nonribosomal peptide synthetase otaB (A2R6H0; physiological direction left-to-right; curator inference; PMID:27667988)

Literature: PMID:30054361

These participants make up RHEA:72775: 7-carboxymellein + L-phenylalanine + ATP = ochratoxin B + ADP + phosphate + H(+)
Cross-references: MetaCyc RXN-21100
Comment: The reaction has only been inferred from deletion experiments.
